Lapaquistat acetate (JAN/USAN)
KEGG drug D06609

Properties:
  Formula: C33H41ClN2O9
  Exact mass: 644.2501
  Mol weight: 645.14

Efficacy:
  Antihyperlipidemic, Cholesterol-lowering agent, Squalene synthetase inhibitor

Targets:
  FDFT1

Pathways of the targets:
  Steroid biosynthesis (hsa00100)

Classification:
  Target-based classification of drugs > Enzymes > Transferases (EC2) > Alkyl/Aryl transferases > FDFT1

Cross-references:
  CAS: 189060-13-7
  PubChem: 47208260
  LigandBox: D06609
